N1a-N1b:*-C4a:C1b-C1b
KEGG reaction class RC00197 (atom-type changes at the reaction centre, the different atoms and the matched atoms)

Substrate-product pairs
- 5'-Phosphoribosylglycinamide / 5'-Phosphoribosyl-N-formylglycinamide
- N-Benzylformamide / Benzylamine
- Methanofuran / Formylmethanofuran
- N-Formyl-4-amino-5-aminomethyl-2-methylpyrimidine / 4-Amino-5-aminomethyl-2-methylpyrimidine
- Methanofuran / Formylmethanofuran

Reactions
- Formate + ATP + 5'-Phosphoribosylglycinamide <=> ADP + Orthophosphate + 5'-Phosphoribosyl-N-formylglycinamide (R06974)
- 10-Formyltetrahydrofolate + 5'-Phosphoribosylglycinamide <=> Tetrahydrofolate + 5'-Phosphoribosyl-N-formylglycinamide (R04325)
- N-Benzylformamide + H2O <=> Formate + Benzylamine (R07303)
- Formylmethanofuran + H2O <=> Formate + Methanofuran (R08060)
- 5'-Phosphoribosylglycinamide + 5,10-Methenyltetrahydrofolate + H2O <=> 5'-Phosphoribosyl-N-formylglycinamide + Tetrahydrofolate (R04326)
- N-Formyl-4-amino-5-aminomethyl-2-methylpyrimidine + H2O <=> 4-Amino-5-aminomethyl-2-methylpyrimidine + Formate (R11313)
- Formylmethanofuran + 5,6,7,8-Tetrahydromethanopterin <=> Methanofuran + 5-Formyl-5,6,7,8-tetrahydromethanopterin (R03390)
- Formylmethanofuran + 2 Oxidized ferredoxin + H2O <=> Methanofuran + 2 Reduced ferredoxin + CO2 + 2 H+ (R03015)
- Formylmethanofuran + 2 Oxidized ferredoxin + H2O <=> Methanofuran + 2 Reduced ferredoxin + CO2 + 2 H+ (R11743)

Pathways
- Purine metabolism (rn00230)
- Methane metabolism (rn00680)
- Thiamine metabolism (rn00730)
- Metabolic pathways (rn01100)
- Biosynthesis of secondary metabolites (rn01110)
- Microbial metabolism in diverse environments (rn01120)

Orthologs
- formylmethanofuran dehydrogenase subunit A [EC:1.2.7.12] (K00200)
- formylmethanofuran dehydrogenase subunit B [EC:1.2.7.12] (K00201)
- formylmethanofuran dehydrogenase subunit C [EC:1.2.7.12] (K00202)
- formylmethanofuran dehydrogenase subunit D [EC:1.2.7.12] (K00203)
- 4Fe-4S ferredoxin (K00204)
- 4Fe-4S ferredoxin (K00205)
- phosphoribosylglycinamide formyltransferase [EC:2.1.2.2] (K00601)
- formylmethanofuran--tetrahydromethanopterin N-formyltransferase [EC:2.3.1.101] (K00672)
- phosphoribosylglycinamide/phosphoribosylaminoimidazolecarboxamide formyltransferase [EC:2.1.2.2 2.1.2.3] (K01492)
- phosphoribosylglycinamide formyltransferase 2 [EC:6.3.1.21] (K08289)
- phosphoribosylglycinamide formyltransferase 1 [EC:2.1.2.2] (K11175)
- 4Fe-4S ferredoxin (K11260)
- formylmethanofuran dehydrogenase subunit E [EC:1.2.7.12] (K11261)
- phosphoribosylamine--glycine ligase / phosphoribosylglycinamide formyltransferase / phosphoribosylformylglycinamidine cyclo-ligase [EC:6.3.4.13 2.1.2.2 6.3.3.1] (K11787)
- formylaminopyrimidine deformylase [EC:3.5.1.-] (K20895)
- formylaminopyrimidine deformylase / aminopyrimidine aminohydrolase [EC:3.5.1.- 3.5.99.-] (K20896)
